Induction, Somatic muscle paralysis
Key event 1014, AOP-Wiki

Level of organisation: Tissue
Organ: somatic muscle
Component: process paralysis (MP:0000753), action increased
Upstream events: Increased, Inhibitory postsynaptic potential
Downstream events: Increased Mortality; Inhibition, Feeding; Increased, Neuronal synaptic inhibition

Part of:
- Ionotropic gamma-aminobutyric acid receptor activation mediated neurotransmission inhibition leading to mortality (AOP 160, as key event)
- Neuron defect induced early behavioral change (AOP 471, as key event)